Pathway figure: The mevalonate biosynthetic pathway
Paper: The bisphosphonate acute phase response: rapid and copious production of proinflammatory cytokines by peripheral blood γδ T cells in response to aminobisphosphonates is inhibited by statins. R E Hewitt, et al. Clin Exp Immunol. 2005 Jan;139(1):101-111. PMC1809263, F4

Caption: The mevalonate biosynthetic pathway. nBPs inhibit farnesyl pyrophosphate (FPP) synthase and lead to a build up of IPP []. Statins inhibit HMG CoA reductase, a proximal enzyme in this pathway.
